# (-)-4'-demethyl-deoxypodophyllotoxin 4-hydroxylase
EC 1.14.14.132
Class: Oxidoreductases > Acting on paired donors, with incorporation or reduction of molecular oxygen > With reduced flavin or flavoprotein as one donor, and incorporation of one atom of oxygen into the other donor
Systematic name: (-)-deoxypodophyllotoxin,[reduced NADPH---hemoprotein reductase]:oxygen oxidoreductase (4-hydroxylating)
Also called: CYP82D61 (gene name)

## Reaction
(-)-4'-demethyldeoxypodophyllotoxin + [reduced NADPH---hemoprotein reductase] + O2 = (-)-4'-demethylepipodophyllotoxin + [oxidized NADPH---hemoprotein reductase] + H2O

## Reactions in KEGG
4'-Demethyldeoxypodophyllotoxin + [Reduced NADPH---hemoprotein reductase] + Oxygen <=> 4'-Demethylepipodophyllotoxin + [Oxidized NADPH---hemoprotein reductase] + H2O (R11212)

## Substrates
(-)-4'-demethyldeoxypodophyllotoxin; [reduced NADPH---hemoprotein reductase]; O2

## Products
(-)-4'-demethylepipodophyllotoxin; [oxidized NADPH---hemoprotein reductase]; H2O

## Comment
A cytochrome P-450 (heme-thiolate) protein characterized from the plant Sinopodophyllum hexandrum. The enzyme produces the direct precursor to etoposide, a potent anticancer drug. It can also act on (-)-deoxypodophyllotoxin with lower efficiency.

## Orthologs
(-)-4'-demethyl-deoxypodophyllotoxin 4-hydroxylase (CYP82D61, K21206)

## History
EC 1.14.14.132 created 2016 as EC 1.14.13.214, transferred 2018 to EC 1.14.14.132

## References
Lau W and Sattely ES. Six enzymes from mayapple that complete the biosynthetic pathway to the etoposide aglycone. Science 349:1224-8 (2015) PMID:26359402
